Mirlet7i (MGI:MGI:2676802)
Organism: Mus musculus
Type: Gene Ontology causal activity model

Annotated activities:
- Mirlet7i acts causally upstream of or within cellular response to leukemia inhibitory factor [expression pattern: PMID 20439489]
- Mirlet7i acts causally upstream of or within cellular response to amino acid stimulus (occurs in liver) [direct assay: PMID 20548288]
- Mirlet7i acts causally upstream of or within ossification [direct assay: PMID 25751060]
- Mirlet7i acts causally upstream of or within response to bacterium [expression pattern: PMID 24205035]
- Mirlet7i acts causally upstream of or within long-term synaptic potentiation [expression pattern: PMID 25858512]
Other statements:
- Mirlet7i (part of RISC complex) [direct assay: PMID 23185045]